Organism: Photobacterium profundum (strain SS9)

Member: Formate--tetrahydrofolate ligase, gene fhs (PBPRA2764), UniProt Q6LNJ0, EC 6.3.4.3
  (6S)-5,6,7,8-tetrahydrofolate + formate + ATP = (6R)-10-formyltetrahydrofolate + ADP + phosphate [RHEA:20221]
  Evidence for the pathway: by sequence model
Member: Bifunctional protein FolD, gene folD (PBPRA2641), UniProt Q6LNV7, EC 1.5.1.5, 3.5.4.9
  (6R)-5,10-methylene-5,6,7,8-tetrahydrofolate + NADP(+) = (6R)-5,10-methenyltetrahydrofolate + NADPH [RHEA:22812]
  (6R)-5,10-methenyltetrahydrofolate + H2O = (6R)-10-formyltetrahydrofolate + H(+) [RHEA:23700]
  Evidence for the pathway: by sequence model
Member: Serine hydroxymethyltransferase 1, gene glyA1 (PBPRA0795), UniProt Q6LU17, EC 2.1.2.1
  (6R)-5,10-methylene-5,6,7,8-tetrahydrofolate + glycine + H2O = (6S)-5,6,7,8-tetrahydrofolate + L-serine [RHEA:15481]
  Cofactors: pyridoxal 5'-phosphate
  Location: Cytoplasm
  Function: Catalyzes the reversible interconversion of serine and glycine with tetrahydrofolate (THF) serving as the one-carbon carrier. This reaction serves as the major source of one-carbon groups required for the biosynthesis of purines, thymidylate, methionine, and other important biomolecules. Also exhibits THF-independent aldolase activity toward beta-hydroxyamino acids, producing glycine and aldehydes, via a retro-aldol mechanism.
  Evidence for the pathway: by sequence model
Member: Serine hydroxymethyltransferase 2, gene glyA2 (PBPRB1322), UniProt Q6LHN7, EC 2.1.2.1
  (6R)-5,10-methylene-5,6,7,8-tetrahydrofolate + glycine + H2O = (6S)-5,6,7,8-tetrahydrofolate + L-serine [RHEA:15481]
  Cofactors: pyridoxal 5'-phosphate
  Location: Cytoplasm
  Evidence for the pathway: by sequence model

Pathway: tetrahydrofolate interconversion (one-carbon metabolism) in Photobacterium profundum (strain SS9).
